Text mining of the figure suggests these Homo sapiens genes: NAMPT, SIRT2, SIRT1, SIRT3, CAT

Caption: Effects and mechanisms of PNGL against cerebral ischemia injury via activating the NAMPT-NAD+ biosynthesis, regulating the key downstream SIRT1/2/3-Foxo3a-MnSOD/PGC-1α signaling pathways, and thus inhibiting mitochondrial oxidative damages, improving energy metabolism, and alleviating neural apoptosis caused by ischemia and hypoxia (tricarboxylic acid cycle, TAC).
Paper: Notoginseng Leaf Triterpenes Ameliorates OGD/R-Induced Neuronal Injury via SIRT1/2/3-Foxo3a-MnSOD/PGC-1α Signaling Pathways Mediated by the NAMPT-NAD Pathway. Weijie Xie, et al. Oxid Med Cell Longev. 2020;2020:7308386. PMC7603631, F6
Pathway figure: Notoginseng Leaf Triterpenes Ameliorates OGD/R-Induced Neuronal Injury via SIRT1/2/3-Foxo3a-MnSOD/PGC-1A Signaling Pathways Mediated by the NAMPT-NAD Pathway
